RTN1 (reticulon 1)
Signalling relations curated in SPIKE. Organism: Homo sapiens.

Interacts with: FHIP1B (Y2H) [PMID 16189514, 17145710]; BCL2L1 (IP) [PMID 16189514]; PLEKHF2 (IP) [PMID 16189514]; UGCG (IP) [PMID 16189514]